sapropterin
Drosophila melanogaster, Comparative Toxicogenomics Database, MeSH C003402

Interactions in context:
- CATSUP gene mutant form results in decreased abundance of sapropterin (PMID 17344383)
- PU gene mutant form results in decreased abundance of sapropterin (PMID 17344383)
